Drug: Clindamycin hydrochloride (JP18/USP)
KEGG drug D02132
Also called: Cleocin hydrochloride (TN); Dalacin (TN)

## Properties
Formula: C18H33ClN2O5S. HCl
Exact mass: 460.1565
Mol weight: 461.44

## Efficacy
Antibacterial, Protein biosynthesis inhibitor

## Diseases
Infections due to susceptible strains of streptococci
Infections due to susceptible strains of staphylococci

## Targets
50S ribosomal subunit

## Pathways of the targets
Ribosome (ko03010)

## Class
Antibacterial
DG01578  Lincosamide antibiotic

## Products
CLINDAMYCIN HCL (Advanced Rx Pharmacy of Tennessee), CLINDAMYCIN HCL (Advanced Rx of Tennessee), CLINDAMYCIN HYDROCHLORIDE (A-S Medication Solutions), CLINDAMYCIN HYDROCHLORIDE (A-S Medication Solutions), CLINDAMYCIN HYDROCHLORIDE (A-S Medication Solutions), CLINDAMYCIN HYDROCHLORIDE (A-S Medication Solutions), CLINDAMYCIN HYDROCHLORIDE (A-S Medication Solutions), CLINDAMYCIN HYDROCHLORIDE (A-S Medication Solutions), CLINDAMYCIN HYDROCHLORIDE (A-S Medication Solutions), CLINDAMYCIN HYDROCHLORIDE (A-S Medication Solutions), CLINDAMYCIN HYDROCHLORIDE (A-S Medication Solutions), CLINDAMYCIN HYDROCHLORIDE (Advanced Rx of Tennessee), CLINDAMYCIN HYDROCHLORIDE (American Health Packaging), CLINDAMYCIN HYDROCHLORIDE (Amneal Pharmaceuticals NY LLC), CLINDAMYCIN HYDROCHLORIDE (Asclemed USA), CLINDAMYCIN HYDROCHLORIDE (Asclemed USA), CLINDAMYCIN HYDROCHLORIDE (Aurobindo Pharma Limited), CLINDAMYCIN HYDROCHLORIDE (AvPAK), CLINDAMYCIN HYDROCHLORIDE (Brisk Pharmaceuticals), CLINDAMYCIN HYDROCHLORIDE (Bryant Ranch Prepack), CLINDAMYCIN HYDROCHLORIDE (Bryant Ranch Prepack), CLINDAMYCIN HYDROCHLORIDE (Bryant Ranch Prepack), CLINDAMYCIN HYDROCHLORIDE (Bryant Ranch Prepack), CLINDAMYCIN HYDROCHLORIDE (Bryant Ranch Prepack), CLINDAMYCIN HYDROCHLORIDE (Bryant Ranch Prepack), CLINDAMYCIN HYDROCHLORIDE (Cardinal Health 107), CLINDAMYCIN HYDROCHLORIDE (Chartwell RX), CLINDAMYCIN HYDROCHLORIDE (Coupler LLC), CLINDAMYCIN HYDROCHLORIDE (Coupler LLC), CLINDAMYCIN HYDROCHLORIDE (DIRECT RX), CLINDAMYCIN HYDROCHLORIDE (GLENMARK PHARMACEUTICALS), CLINDAMYCIN HYDROCHLORIDE (Golden State Medical Supply), CLINDAMYCIN HYDROCHLORIDE (Major Pharmaceuticals), CLINDAMYCIN HYDROCHLORIDE (Major Pharmaceuticals), CLINDAMYCIN HYDROCHLORIDE (Micro Labs Limited), CLINDAMYCIN HYDROCHLORIDE (Mylan Pharmaceuticals), CLINDAMYCIN HYDROCHLORIDE (Northwind Pharmaceuticals), CLINDAMYCIN HYDROCHLORIDE (Northwind Pharmaceuticals), CLINDAMYCIN HYDROCHLORIDE (Northwind Pharmaceuticals), CLINDAMYCIN HYDROCHLORIDE (Northwind Pharmaceuticals), CLINDAMYCIN HYDROCHLORIDE (NuCare Pharmaceuticals), CLINDAMYCIN HYDROCHLORIDE (NuCare Pharmaceuticals), CLINDAMYCIN HYDROCHLORIDE (NuCare Pharmaceuticals), CLINDAMYCIN HYDROCHLORIDE (NuCare Pharmaceuticals), CLINDAMYCIN HYDROCHLORIDE (NuCare Pharmaceuticals), CLINDAMYCIN HYDROCHLORIDE (NuCare Pharmaceuticals), CLINDAMYCIN HYDROCHLORIDE (NuCare Pharmaceuticals), CLINDAMYCIN HYDROCHLORIDE (NuCare Pharmaceuticals), CLINDAMYCIN HYDROCHLORIDE (NuCare Pharmaceuticals), CLINDAMYCIN HYDROCHLORIDE (NuCare Pharmaceuticals), CLINDAMYCIN HYDROCHLORIDE (NuCare Pharmaceuticals), CLINDAMYCIN HYDROCHLORIDE (PD-Rx Pharmaceuticals), CLINDAMYCIN HYDROCHLORIDE (PD-Rx Pharmaceuticals), CLINDAMYCIN HYDROCHLORIDE (PD-Rx Pharmaceuticals), CLINDAMYCIN HYDROCHLORIDE (Preferred Pharmaceuticals), CLINDAMYCIN HYDROCHLORIDE (Preferred Pharmaceuticals), CLINDAMYCIN HYDROCHLORIDE (Preferred Pharmaceuticals), CLINDAMYCIN HYDROCHLORIDE (Preferred Pharmaceuticals), CLINDAMYCIN HYDROCHLORIDE (Proficient Rx LP), CLINDAMYCIN HYDROCHLORIDE (Proficient Rx LP), CLINDAMYCIN HYDROCHLORIDE (Proficient Rx LP), CLINDAMYCIN HYDROCHLORIDE (Quality Care Products), CLINDAMYCIN HYDROCHLORIDE (REMEDYREPACK), CLINDAMYCIN HYDROCHLORIDE (REMEDYREPACK), CLINDAMYCIN HYDROCHLORIDE (REMEDYREPACK), CLINDAMYCIN HYDROCHLORIDE (REMEDYREPACK), CLINDAMYCIN HYDROCHLORIDE (REMEDYREPACK), CLINDAMYCIN HYDROCHLORIDE (RedPharm Drug), CLINDAMYCIN HYDROCHLORIDE (RedPharm Drug), CLINDAMYCIN HYDROCHLORIDE (RedPharm Drug), CLINDAMYCIN HYDROCHLORIDE (RedPharm Drug), CLINDAMYCIN HYDROCHLORIDE (RedPharm Drug), CLINDAMYCIN HYDROCHLORIDE (Redpharm Drug), CLINDAMYCIN HYDROCHLORIDE (Redpharm Drug), CLINDAMYCIN HYDROCHLORIDE (Redpharm Drug), CLINDAMYCIN HYDROCHLORIDE (ST. MARY'S MEDICAL PARK PHARMACY), CLINDAMYCIN HYDROCHLORIDE (ST. MARY'S MEDICAL PARK PHARMACY), CLINDAMYCIN HYDROCHLORIDE (Sportpharm), CLINDAMYCIN HYDROCHLORIDE (St. Mary's Medical Park Pharmacy), CLINDAMYCIN HYDROCHLORIDE (Sun Pharmaceutical Industries)

## Classification
Anatomical Therapeutic Chemical (ATC) classification > D DERMATOLOGICALS > D10 ANTI-ACNE PREPARATIONS > D10A ANTI-ACNE PREPARATIONS FOR TOPICAL USE > D10AF Antiinfectives for treatment of acne > D10AF01 Clindamycin
Anatomical Therapeutic Chemical (ATC) classification > G GENITO URINARY SYSTEM AND SEX HORMONES > G01 GYNECOLOGICAL ANTIINFECTIVES AND ANTISEPTICS > G01A ANTIINFECTIVES AND ANTISEPTICS, EXCL. COMBINATIONS WITH CORTICOSTEROIDS > G01AA Antibiotics > G01AA10 Clindamycin
Anatomical Therapeutic Chemical (ATC) classification > J ANTIINFECTIVES FOR SYSTEMIC USE > J01 ANTIBACTERIALS FOR SYSTEMIC USE > J01F MACROLIDES, LINCOSAMIDES AND STREPTOGRAMINS > J01FF Lincosamides > J01FF01 Clindamycin
USP drug classification > Antibacterials > Antibacterials, Other > Clindamycin
USP drug classification > Dermatological Agents > Topical Anti-infectives > Antibacterials, Dermatological > Clindamycin
Therapeutic category of drugs in Japan > 6  Agents against pathologic organisms and parasites > 61  Antibiotics > 611  Acting mainly on gram-positive bacteria > 6112  Lincomycins
Drug groups > Antibacterial > DG01578  Lincosamide antibiotic > DG00435  Clindamycin
Drug classes > Antibacterial > DG01578  Lincosamide antibiotic
Antimicrobials > Antibacterials > Protein biosynthesis inhibitor > Lincosamide
Drugs listed in the Japanese Pharmacopoeia > Chemicals

## Comment
Semisynthetic lincosamide
Same as: C13684
Therapeutic category: 6112
ATC code: D10AF01 G01AA10 J01FF01
Chemical structure group: DG00435
Product (DG00435): D00277<US> D01073<JP/US> D01990<US> D02132<JP/US>
Product (mixture): D12969<US>

## Cross-references
CAS: 21462-39-5
PubChem: 7849193
ChEBI: 176915 3745
LigandBox: D02132
NIKKAJI: J388.860F
